Candidate Homo sapiens genes, from OCR of the figure and alias matching: SAV1, MST1, LATS1, LATS2
Candidate Mus musculus genes, from OCR of the figure and alias matching: Sav1, Mst1, Lats1, Lats2

Caption: The molecular mechanism of the Hippo signaling cascade.
Paper: Advances in Understanding the LncRNA-Mediated Regulation of the Hippo Pathway in Cancer. Mengwei Wang, et al. Onco Targets Ther. 2021;14:2397-2415. PMC8039192, F2
Pathway figure: Molecular mechanism of the Hippo signaling cascade
